INHBA+INHBB
Organism: Homo sapiens
Identifier: complex of P08476_P09529

Regulation collected from pathway and interaction resources:
1. Signalling regulators without a cited paper, each inhibits INHBA+INHBB: FST [CellChatDB-cofactors]

Intercellular roles and location: ecm, extracellular, ligand, ligand regulator, secreted